Organism: Drosophila melanogaster

Steps (the source gives no order):

Reaction 1: FLW:MBS complex dephosphorylates SQH
Flap wing (FLW) complexed with Myosin binding subunit (MBS) dephosphorylates Spaghetti Squash (SQH).
Equation: Phospho SQH => SQH + 2 Pi
Location: cytosol
Catalysed by: FLW:MBS, protein serine/threonine phosphatase activity (active unit: FLW) (EC 3.1.3.16)
Where:
  Phospho SQH: with O-phospho-L-threonine at 20, O-phospho-L-serine at 21
  FLW:MBS = complex of MBS, FLW
Evidence (PubMed): 15269282
Follows, from another pathway: ROK phosphorylates SQH
Leads on, in another pathway, to: ROK phosphorylates MBS; ROK phosphorylates SQH

Reaction 2: FLW:MYPT-75D complex dephosphorylates SQH
Flap wing (FLW) complexed with MYPT-75D dephosphorylates Spaghetti Squash (SQH).
Equation: Phospho SQH => SQH + 2 Pi
Location: cytosol
Catalysed by: FLW:MYPT-75D, protein serine/threonine phosphatase activity (active unit: FLW) (EC 3.1.3.16)
Where:
  FLW:MYPT-75D = complex of MYPT-75D, FLW
Evidence (PubMed): 15269282
Follows, from another pathway: ROK phosphorylates SQH
Leads on, in another pathway, to: ROK phosphorylates SQH

Reaction 3: PP1-87B:MBS complex dephosphorylates SQH
PP1-87B complexed with Myosin binding subunit (MBS) dephosphorylates Spaghetti Squash (SQH).
Equation: Phospho SQH => SQH + 2 Pi
Location: cytosol
Catalysed by: PP1-87B:MBS, protein serine/threonine phosphatase activity (active unit: PP1-87B) (EC 3.1.3.16)
Where:
  PP1-87B:MBS = complex of MBS, PP1-87B
Evidence (PubMed): 15269282
Follows, from another pathway: ROK phosphorylates SQH
Leads on, in another pathway, to: ROK phosphorylates MBS; ROK phosphorylates SQH

Participating genes (5): MYPT-75D, Mbs, Pp1-87B, flw, sqh

Pathway: Regulation of non-muscle Myosin II
Reactome R-DME-350416

Part of: RHO1 signalling

Spatzle (SPZ) dimer binding leads to Toll (TL) receptor homodimerisation and activation.
Evidence (PubMed): 17563758, 17574020